A KEGG ortholog group

## Pathways
RNA polymerase (map03020)
Cytosolic DNA-sensing pathway (map04623)

## Diseases
Syndromic disorder with short stature (H02481)

## Functional classification
KEGG Orthology (KO) > Brite Hierarchies > Protein families: genetic information processing > Transcription machinery
Transcription machinery > Eukaryotic type > RNA polymerase III system > RNA polymerase III > Pol III specific subunits
RNA polymerases [br01611.html] > RNA polymerases in prokaryotes and eukaryotes

This ortholog is DNA-directed RNA polymerase III subunit RPC7.
KEGG ortholog K03024
Symbol: RPC7, POLR3G

## Genes in model organisms
Homo sapiens (human): 101060555, POLR3G, POLR3GL
Mus musculus (house mouse): Polr3g, Polr3gl
Drosophila melanogaster (fruit fly): Polr3G
Caenorhabditis elegans (nematode): Y47G6A.9
Saccharomyces cerevisiae (budding yeast): RPC31
Arabidopsis thaliana (thale cress): AT4G01590
Rattus norvegicus (rat): Polr3g, Polr3gl
Danio rerio (zebrafish): polr3g, polr3gla, polr3glb
Schizosaccharomyces pombe (fission yeast): rpc31
Oryza sativa japonica (Japanese rice): 4343875

## Cross-references
COG: COG0086

## References
Werner M et al. Structure-function analysis of RNA polymerases I and III. Curr Opin Struct Biol 19:740-5 (2009) doi:10.1016/j.sbi.2009.10.005
Chiu YH et al. RNA polymerase III detects cytosolic DNA and induces type I interferons through the RIG-I pathway. Cell 138:576-91 (2009) doi:10.1016/j.cell.2009.06.015
